Ortholog: calcium-binding protein 7/8
KEGG ortholog K23849
Symbol: CABP7_8, CALN2_1

Functional classification
- KEGG Orthology (KO) > Brite Hierarchies > Protein families: signaling and cellular processes > Domain-containing proteins not elsewhere classified
- Domain-containing proteins not elsewhere classified > EF-hand domain-containing proteins > Calcium binding proteins

Genes in model organisms
- Homo sapiens (human): CABP7, CALN1
- Mus musculus (house mouse): Caln1, Cabp7
- Rattus norvegicus (rat): Cabp7, Caln1
- Danio rerio (zebrafish): caln2, cabp7a, cabp7b, caln1

References
- McCue HV et al. Membrane targeting of the EF-hand containing calcium-sensing proteins CaBP7 and CaBP8. Biochem Biophys Res Commun 380:825-31 (2009) PMID:19338761
- Wu YQ et al. Identification of a human brain-specific gene, calneuron 1, a new member of the calmodulin superfamily. Mol Genet Metab 72:343-50 (2001) PMID:11286509
